NEK9 (Homo sapiens): relations recorded in Comparative Toxicogenomics Database
This database curates links between chemicals and genes. Its gene-to-gene pairs are inferred by rule, often only because both genes are linked to the same chemical, so the cited papers may not show a direct effect.

NEK9 has its expression controlled by FGF2 [PMID 37664457]; INS [PMID 28628672].
NEK9 has its state changed by OGA.
NEK9 is affected by 2,4-dibromophenyl 2,4,6-tribromophenyl ether [PMID 31675489]; 3,3',5,5'-tetrabromobisphenol A [PMID 31675489]; 3-isobutyl-1-methyl-7H-xanthine [PMID 28628672]; 5-fluorouracil [PMID 16709241]; Bisphenol B [PMID 34186270]; FR900359 [PMID 37730182]; Resveratrol [PMID 23557933]; benzo[a]pyrene [PMID 27901495]; bisphenol A [PMID 28628672, 29275510, 30816183, 34186270]; bisphenol F [PMID 34186270]; cadmium atom [PMID 35301059]; caffeine [PMID 35688186]; cobalt dichloride [PMID 19376846]; copper(II) sulfate [PMID 19549813]; coumarin [PMID 35688186]; cyclosporin A [PMID 25562108]; dexamethasone [PMID 28628672]; enzyme inhibitor [PMID 23301498]; indometacin [PMID 28628672]; ivermectin [PMID 32959892]; methyl methanesulfonate [PMID 23649840]; methylmercury chloride [PMID 28001369]; paracetamol [PMID 22230336, 25704631, 26690555]; piroxicam [PMID 21858171]; potassium dichromate [PMID 23718831].
NEK9 is affected by valproic acid [PMID 37505509].